Relations of Homo sapiens PPP1R14C in PhosphoSitePlus, through Pathway Commons

PPP1R14C has its phosphorylation controlled by ILK [PMID 12804574, 18212344, 23312004, 24719451, 25531779, 35090098]; PRKACA [PMID 12804574, 18212344, 23312004, 24719451, 25531779, 35090098]; PRKCI [PMID 12804574, 18212344, 23312004, 24719451, 25531779, 35090098]; STK24 [PMID 12804574, 18212344, 23312004, 24719451, 25531779, 35090098]; STK26 [PMID 12804574, 18212344, 23312004, 24719451, 25531779, 35090098].